EN2 (engrailed homeobox 2)
Homo sapiens, CollecTRI

Content: signed transcription factor to target gene interactions collected from curated and text-mined resources

Repressed targets (1):
- FGF8 (fibroblast growth factor 8): ExTRI, SIGNOR; PMID 10026229, 11124114

Targets with no sign in the literature, counted as activated by default (3):
- EN2 (engrailed homeobox 2): ExTRI; PMID 23423141
- RPL7 (ribosomal protein L7): ExTRI; PMID 9740027
- WNT7B (Wnt family member 7B): GEREDB; PMID 9315908
